Organism: Homo sapiens
EC: 2.7.11.1
General function: Involved in protein kinase activity
Specific function: Kinase that may play a role in mitotic regulation
Domains: Pkinase (PF00069)

Associated metabolites
Magnesium; Adenosine triphosphate; ADP

Gene Ontology
Function: protein kinase activity; protein serine/threonine kinase activity; atp binding; adenyl ribonucleotide binding; adenyl nucleotide binding; purine nucleoside binding; nucleoside binding; kinase activity; transferase activity, transferring phosphorus-containing groups; transferase activity; catalytic activity; binding
Process: protein amino acid phosphorylation; phosphorylation; phosphate metabolic process; phosphorus metabolic process; cellular metabolic process; metabolic process

References
PMID 14702039, PMID 15489334, PMID 19369195, PMID 17924679, PMID 15057823, PMID 17344846, PMID 7522034, PMID 8274451

Protein: Serine/threonine-protein kinase Nek3 (gene NEK3, UniProt P51956, HMDBP01280, locus 13q14.13); also called HSPK 36, Never in mitosis A-related kinase 3, NimA-related protein kinase 3